ModelSEED biochemistry: compounds

soyasapogenol E 3-O-beta-glucuronate (cpd35819): formula C36H55O9, charge -1, mass 631.825; SMILES CC1(C)CC(=O)[C@]2(C)CC[C@]3(C)C(=CC[C@@H]4[C@@]5(C)CC[C@H](O[C@@H]6O[C@H](C(=O)[O-])[C@@H](O)[C@H](O)[C@H]6O)[C@](C)(CO)[C@@H]5CC[C@]43C)[C@@H]2C1; InChIKey CBJRVPYJFXDQDY-YHYIZMBSSA-M; synonyms (3beta)-24-hydroxy-22-oxoolean-12-en-3-yl beta-D-glucopyranosiduronate; soyasapogenol E 3-O-beta-D-glucuronate; soyasapogenol E 3-O-beta-glucuronide(1-); MetaCyc CPD-15187; ChEBI 62446; reaction: UDPglucuronate + Soyasapogenol E <=> UDP + H+ + soyasapogenol E 3-O-beta-glucuronate (rxn45284)
3-hydroxy-3-methylheptanoate (cpd35820): formula C8H15O3, charge -1, mass 159.205; SMILES CCCCC(C)(O)CC(=O)[O-]; InChIKey UPHHAMJAKDJQGQ-UHFFFAOYSA-M; MetaCyc CPD-21093
2-(2-carboxyl)-4-methyl-5-propylfuran-3-carboxylate (cpd35821): formula C12H14O5, charge -2, mass 238.24; SMILES CCCc1oc(CCC(=O)[O-])c(C(=O)[O-])c1C; InChIKey WMCQWXZMVIETAO-UHFFFAOYSA-L; synonyms 3-carboxy-4-methyl-5-propyl-2-furanpropanoate; 3-carboxy-4-methyl-5-propyl-2-furanpropanoic acid; 3-carboxy-4-methyl-5-propyl-2-furanpropionate; 3-carboxy-4-methyl-5-propyl-2-furanpropionic acid; CMPF; MetaCyc CPD-16818
8-thiabicyclo[3,2,1]octane-3-one (cpd35823): formula C7H10OS, charge 0, mass 142.215; SMILES O=C1C[C@H]2CC[C@@H](C1)S2; InChIKey WRKYCQOFEBORNV-KNVOCYPGSA-N; MetaCyc CPD-19540
cyanidin 3-O-glucoside-7-O-(6-O-(4-O-(6-O-(p-hydroxybenzoyl)-glucosyl)-oxybenzoyl)-glucoside) (cpd35824): formula C47H47O25, charge -1, mass 1012.881; SMILES O=C1C=CC(=C([O-])OC[C@H]2O[C@@H](Oc3ccc(C(=O)OC[C@H]4O[C@@H]([O+]=c5cc6oc(-c7ccc(O)c(O)c7)c(O[C@@H]7O[C@H](CO)[C@@H](O)[C@H](O)[C@H]7O)cc-6c(=O)[cH-]5)[C@H](O)[C@@H](O)[C@@H]4O)cc3)[C@H](O)[C@@H](O)[C@@H]2O)C=C1; InChIKey JBRJXWLKWMOGJV-BDNNUWMGSA-M; MetaCyc CPD-16604; reaction: cyanidin 3-O-glucoside-7-O-(6-O-(4-O-(glucosyl)-oxybenzoyl)-glucoside) + 1-O-4-hydroxybenzoyl-beta-D-glucose <=> D-Glucose + H+ + cyanidin 3-O-glucoside-7-O-(6-O-(4-O-(6-O-(p-hydroxybenzoyl)-glucosyl)-oxybenzoyl)-glucoside) (rxn40596)
fusarisetin A (cpd35827): formula C22H31NO5, charge 0, mass 389.491; SMILES C[C@@H]1CC[C@@H]2[C@H](C=CC3[C@@H]4[C@H](C)O[C@@]5(O)[C@H](CO)N(C)C(=O)[C@@]45C(=O)[C@]32C)C1; InChIKey IIZSEOKGOHTBLK-VNCXRVHJSA-N; MetaCyc CPD-17998
4,15-DAS (cpd35828): formula C19H26O7, charge 0, mass 366.41; SMILES CC(=O)OC[C@]12CCC(C)=CC1OC1[C@H](O)[C@@H](OC(C)=O)C2(C)C12CO2; InChIKey AUGQEEXBDZWUJY-SJMWEYMPSA-N; synonyms 4,15-diacetoxyscirpenol; MetaCyc CPD-18498
6-O-alpha-D-glucopyranosyl-alpha-D-glucopyranose (cpd35829): formula C12H22O11, charge 0, mass 342.299; SMILES OC[C@H]1O[C@H](OC[C@H]2O[C@H](O)[C@H](O)[C@@H](O)[C@@H]2O)[C@H](O)[C@@H](O)[C@@H]1O; InChIKey DLRVVLDZNNYCBX-NCFXGAEVSA-N; synonyms alpha-D-glucopyranose-(1->6)-alpha-D-glucopyranose; alpha-isomaltose; brachiose; MetaCyc CPD-16575
1,2-dipalmitoyl-3-O-(alpha-D-glucopyranosyl)-sn-glycerol (cpd35830): formula C41H78O10, charge 0, mass 731.061; SMILES CCCCCCCCCCCCCCCC(=O)OC[C@H](CO[C@H]1O[C@H](CO)[C@@H](O)[C@H](O)[C@H]1O)OC(=O)CCCCCCCCCCCCCCC; InChIKey DFUALJIUMYYHRG-JUDHQOGESA-N; MetaCyc CPD-18816
apo-12'-lycopenal (cpd35832): formula C25H34O, charge 0, mass 350.543; SMILES CC(C)=CCC/C(C)=C/C=C/C(C)=C/C=C/C(C)=C/C=C/C=C(\C)C=O; InChIKey CTKROHWZDNWNMY-MSWJQUEKSA-N; MetaCyc CPD-21149
4-ethynyltoluene (cpd35833): formula C9H8, charge 0, mass 116.162; SMILES C#Cc1ccc(C)cc1; InChIKey KSZVOXHGCKKOLL-UHFFFAOYSA-N; synonyms p-tolylacetylene; MetaCyc CPD-19560
3-O-alpha-L-rhamnosyl-(1->4)-beta-D-glucosyl-diosgenin (cpd35834): formula C39H62O12, charge 0, mass 722.912; SMILES C[C@@H]1CCC2(OC1)O[C@H]1C[C@H]3[C@@H]4CC=C5C[C@@H](O[C@@H]6O[C@H](CO)[C@@H](O[C@@H]7O[C@@H](C)[C@H](O)[C@@H](O)[C@H]7O)[C@H](O)[C@H]6O)CC[C@]5(C)[C@H]4CC[C@]3(C)C1[C@@H]2C; InChIKey ZUMDKMTZYHACBK-CPGMVHSTSA-N; MetaCyc CPD-15439
(3Z)-dec-3-enoyl-CoA (cpd35835): formula C31H48N7O17P3S, charge -4, mass 915.738; SMILES CCCCCC/C=C\CC(=O)SCCNC(=O)CCNC(=O)[C@H](O)C(C)(C)COP(=O)([O-])OP(=O)([O-])OC[C@H]1O[C@@H](n2cnc3c(N)ncnc32)[C@H](O)[C@@H]1OP(=O)([O-])[O-]; InChIKey CQGVNMQHZQJNII-UUSBZYPOSA-J; synonyms (3Z)-decenoyl-CoA; 10:1(n-7)-CoA; 10:1-delta3-CoA; 3-cis-decenoyl-CoA; MetaCyc CPD-14925; reaction: Acetyl-CoA + (3Z)-dec-3-enoyl-CoA <=> CoA + 3-oxo-(5Z)-dodecenoyl-CoA (rxn45041)
epsilon-(gamma-L-glutamyl)-L-lysine (cpd35836): formula C11H21N3O5, charge 0, mass 275.304; SMILES [NH3+][C@@H](CCCCNC(=O)CC[C@H]([NH3+])C(=O)[O-])C(=O)[O-]; InChIKey JPKNLFVGUZRHOB-YUMQZZPRSA-N; synonyms (2S)-2-azaniumyl-6-{[(4S)-4-azaniumyl-4-carboxylatobutanoyl]amino}hexanoate; L-gamma-glutamyl-L-epsilon-lysine dizwitterion; epsilon-(L-gamma-glutamyl)-L-lysine dizwitterion; gamma-Glu-epsilon-Lys dizwitterion; gamma-glutamyl-epsilon-lysine dizwitterion; MetaCyc CPD-20483; ChEBI 133752; reaction: epsilon-(gamma-L-glutamyl)-L-lysine <=> L-Lysine + 5-Oxoproline (rxn47324)
ET-743 (cpd35837): formula C39H43N3O11S, charge 0, mass 761.842; SMILES COC(=O)c1c(C)c2c(c3c1[C@H]1SC[C@@]4(NCCc5cc(O)c(OC)cc54)C(=O)OC[C@@H]3N3[C@@H]1[C@@H]1c4c(cc(C)c(OC)c4O)C[C@@H]([C@@H]3O)N1C)OCO2; InChIKey UTTHGGZTYIAJCP-UTFQCNFPSA-N; synonyms ecteinascidin 743; MetaCyc CPD-18026
sucrose 2-isovaleroyl-3-isodecanoate (cpd35838): formula C27H48O13, charge 0, mass 580.668; SMILES CCC(C)C(=O)O[C@H]1[C@@H](O[C@]2(CO)O[C@H](CO)[C@@H](O)[C@@H]2O)O[C@H](CO)[C@@H](O)[C@@H]1OC(=O)CCCCCCC(C)C; InChIKey GIEHTDSMSKBUTE-OAXSNGOKSA-N; synonyms 2-isovaleroyl-3-isodecanoyl-sucrose; sucrose 2-isovaleroyl-3-isodecanoic acid; MetaCyc CPD-19616
mecillinam (cpd35839): formula C15H23N3O3S, charge 0, mass 324.417; SMILES CC1(C)S[C@@H]2[C@H](/[NH+]=C/N3CCCCCC3)C(=O)N2[C@H]1C(=O)[O-]; InChIKey BWWVAEOLVKTZFQ-ISVUSNJMSA-N; synonyms FL 1060; MetaCyc CPD0-2599
4-bromobutanesulfonate (cpd35841): formula C4H8BrO3S, charge -1, mass 216.069; SMILES O=S(=O)([O-])CCCCBr; InChIKey VYQMBDQMIHMOFX-UHFFFAOYSA-M; MetaCyc CPD-19586
(2S,5S)-5-(aminomethyl)-5-hydroxy-6-oxopiperidine-2-carboxylate (cpd35843): formula C7H12N2O4, charge 0, mass 188.183; SMILES [NH3+]C[C@@]1(O)CC[C@@H](C(=O)[O-])NC1=O; InChIKey ROTDGSCRRKYCRZ-FFWSUHOLSA-N; synonyms tabtoxinine-delta-lactam; MetaCyc CPD-20751; reaction: tabtoxinine-beta-lactam <=> (2S,5S)-5-(aminomethyl)-5-hydroxy-6-oxopiperidine-2-carboxylate (rxn44839)
2-methylsulfonyladenine (cpd35846): formula C6H7N5O2S, charge 0, mass 213.214; SMILES CS(=O)(=O)c1nc(N)c2[nH]cnc2n1; InChIKey GFHIBTOBFWWCTL-UHFFFAOYSA-N; MetaCyc CPD-20865
2'-sulfo-2-palmitoyl(stearoyl)-3-phthioceranoy-6,6'-bis-hydroxyphthioceranoy)-alpha-alpha-trehalose (cpd35848): formula C139H267O20S, charge -1, mass 2290.686; SMILES CCCCCCCCCCCCCCCC[C@H](C)C[C@H](C)C[C@H](C)C[C@H](C)C[C@H](C)C[C@H](C)C[C@H](C)C(=O)O[C@H]1[C@H](O)[C@@H](COC(=O)[C@@H](C)C[C@@H](C)C[C@@H](C)C[C@@H](C)C[C@@H](C)C[C@@H](C)C[C@@H](C)[C@H](O)CCCCCCCCCCCCCCC)O[C@H](O[C@H]2O[C@H](COC(=O)[C@@H](C)C[C@@H](C)C[C@@H](C)C[C@@H](C)C[C@@H](C)C[C@@H](C)C[C@@H](C)[C@H](O)CCCCCCCCCCCCCCC)[C@@H](O)[C@H](O)[C@H]2OS(=O)(=O)[O-])[C@@H]1OC(=O)CCCCCCCCCCCCCCC; InChIKey SFOKQMDQGKRXAM-VFUZMACBSA-M; synonyms 2-palmitoyl(stearoyl)-3-phthioceranoy-6,6'-bis-hydroxyphthioceranoy-alpha-alpha-trehalose-2'-sulfate; 6,6'-di-hydroxyphthioceranyl-2-palmitoyl-3-phthioceranyl-2'-sulfo-alpha-alpha-trehalose; SL-I; SL1; sulfolipid-1; MetaCyc CPD-18711
indol-2-one (cpd35851): formula C8H5NO, charge 0, mass 131.134; SMILES O=C1C=c2ccccc2=N1; InChIKey QNLOWBMKUIXCOW-UHFFFAOYSA-N; MetaCyc CPD-18137
16-oxo-hexadecanoyl-CoA (cpd35852): formula C37H60N7O18P3S, charge -4, mass 1015.898; SMILES CC(C)(COP(=O)([O-])OP(=O)([O-])OC[C@H]1O[C@@H](n2cnc3c(N)ncnc32)[C@H](O)[C@@H]1OP(=O)([O-])[O-])[C@@H](O)C(=O)NCCC(=O)NCCSC(=O)CCCCCCCCCCCCCCC=O; InChIKey FJKMKPYVZHRPAP-BBECNAHFSA-J; synonyms 16-oxo-palmitoyl-CoA; MetaCyc CPD-17626
13-deoxyarmellide B (cpd35853): formula C24H31ClO7, charge 0, mass 466.958; SMILES COc1cc(O)c(C(=O)OCC2=CC3CC(C)(C)[C@H](O)[C@@H]3[C@@]3(C)C[C@@H](O)[C@@]23O)c(C)c1Cl; InChIKey CJNLXKYQKWFRHQ-NKKOJTMQSA-N; MetaCyc CPD-20188
5-aminomethyl-2-thiouridine (cpd35855): formula C10H16N3O5S, charge 1, mass 290.313; SMILES [NH3+]Cc1cn([C@@H]2O[C@H](CO)[C@@H](O)[C@H]2O)c(=S)[nH]c1=O; InChIKey LOEDKMLIGFMQKR-JXOAFFINSA-O; synonyms nm5s2U; MetaCyc CPD-19986
melledonal A (cpd35856): formula C23H28O8, charge 0, mass 432.469; SMILES Cc1cc(O)cc(O)c1C(=O)O[C@@H]1C[C@]2(C)[C@H]3[C@@H](O)C(C)(C)C[C@@]3(O)C=C(C=O)[C@]12O; InChIKey BYWJNFQCWYEWHX-KLMFUOAUSA-N; MetaCyc CPD-20193
10,16-dihydroxypalmitoyl-CoA (cpd35857): formula C37H62N7O19P3S, charge -4, mass 1033.914; SMILES CC(C)(COP(=O)([O-])OP(=O)([O-])OC[C@H]1O[C@@H](n2cnc3c(N)ncnc32)[C@H](O)[C@@H]1OP(=O)([O-])[O-])[C@@H](O)C(=O)NCCC(=O)NCCSC(=O)CCCCCCCCC(O)CCCCCCO; InChIKey TVGWWABLGLVNFY-QTFKDKGUSA-J; MetaCyc CPD-17627; reaction: NADPH + O2 + H+ + 16-hydroxy-hexadecanoyl-CoA => H2O + NADP + 10,16-dihydroxypalmitoyl-CoA (rxn43087)
N-methylacetamide (cpd35858): formula C3H7NO, charge 0, mass 73.094; SMILES CNC(C)=O; InChIKey OHLUUHNLEMFGTQ-UHFFFAOYSA-N; MetaCyc CPD-19237; reaction: S-Adenosyl-L-methionine + Donor-H2 + 1-(2-N-acetamidomethylphosphonato) 5-phospho-alpha-D-ribose <=> L-Methionine + H+ + 5'-Deoxyadenosine + Acceptor + 5-phospho-alpha-D-ribosyl 1,2-cyclic phosphate + N-methylacetamide (rxn47555)
E-but-2-ene (cpd35862): formula C4H8, charge 0, mass 56.107; SMILES C/C=C/C; InChIKey IAQRGUVFOMOMEM-ONEGZZNKSA-N; synonyms trans-2-butene; trans-but-2-ene; MetaCyc CPD-19046; reaction: NADH + O2 + H+ + E-but-2-ene => H2O + NAD + E-2R,3R-epoxybutane (rxn42852)
UDP-D-FucNAc-4N-(2)-oxoglutarate (cpd35864): formula C22H29N4O19P2, charge -3, mass 715.434; SMILES CC(=O)N[C@H]1[C@@H](OP(=O)([O-])OP(=O)([O-])OC[C@H]2O[C@@H](n3ccc(=O)[nH]c3=O)[C@H](O)[C@@H]2O)O[C@H](C)[C@H](NC(=O)CCC(=O)C(=O)[O-])[C@@H]1O; InChIKey WAFROVLSXQEOIX-FMTQOTBGSA-K; synonyms UDP-yelosamine; MetaCyc CPD-19693; reaction: ATP + 2-Oxoglutarate + UDP-2-acetamido-4-amino-2,4,6-trideoxy-alpha-D-galactose <=> ADP + Phosphate + H+ + UDP-D-FucNAc-4N-(2)-oxoglutarate (rxn46109)
MIPC-2' (cpd35867): formula C56H109NO17P, charge -1, mass 1099.447; SMILES CCCCCCCCCCCCCCCCCCCCCCCC[C@H](O)C(=O)N[C@@H](COP(=O)([O-])O[C@@H]1[C@H](O)[C@H](O)[C@@H](O)[C@H](O)[C@H]1O[C@@H]1O[C@H](CO)[C@@H](O)[C@H](O)[C@@H]1O)[C@H](O)CCCCCCCCCCCCCCC; InChIKey WCPYEFQTGIENAG-JQIRLROXSA-M; synonyms MIPC-B'; Man-1-2-Ins-1-P-Cer(d18:0/2-OH-26:0); mannose-inositol-P-ceramide-B'; mannosylinositol phosphoceramide B' (C26); MetaCyc CPD-16391
5-(2-methoxy-2-oxoethyl)uridine (cpd35871): formula C12H16N2O8, charge 0, mass 316.267; SMILES COC(=O)Cc1cn([C@@H]2O[C@H](CO)[C@@H](O)[C@H]2O)c(=O)[nH]c1=O; InChIKey YIZYCHKPHCPKHZ-PNHWDRBUSA-N; synonyms 5-methoxycarbonylmethyluridine; mcm5U; MetaCyc CPD-19979
acinetobactin (cpd35873): formula C16H19N4O5, charge 1, mass 346.342; SMILES C[C@@H]1ON(CCc2c[nH]c[nH+]2)C(=O)[C@H]1NC(=O)c1cccc(O)c1O; InChIKey YQXURFXJBIFMOA-ZANVPECISA-O; MetaCyc CPD-21002; reaction: acinetobactin <=> acinetobactin (rxn42659)
x-PEN-1:5 (cpd35876): MetaCyc X-PEN-1:5
reduced coenzyme F420-5 (cpd35879): formula C44H52N8O27P, charge -7, mass 1155.906; SMILES C[C@H](OP(=O)([O-])OC[C@@H](O)[C@@H](O)[C@@H](O)CN1c2cc(O)ccc2Cc2c1[nH]c(=O)[nH]c2=O)C(=O)N[C@@H](CCC(=O)N[C@@H](CCC(=O)N[C@@H](CCC(=O)N[C@@H](CCC(=O)N[C@@H](CCC(=O)[O-])C(=O)[O-])C(=O)[O-])C(=O)[O-])C(=O)[O-])C(=O)[O-]; InChIKey RJVZEEWDGGGSDX-ONRGAHKZSA-G; synonyms reduced factor 420-5; reduced factor F420-5; MetaCyc CPD-19647
2H-1-Benzopyran-2-one (cpd35882): formula C10H8O4, charge 0, mass 192.171; SMILES COc1c(O)ccc2ccc(=O)oc12; InChIKey HAQWEMHXSIRYBE-UHFFFAOYSA-N; synonyms 7-hydroxy-8-methoxychromen-2-one; 7-hydroxy-8-methoxycoumarin; hydrangetin; MetaCyc CPD-14430; ChEBI 180544; reaction: S-Adenosyl-L-methionine + Daphnetin <=> S-Adenosyl-homocysteine + H+ + 2H-1-Benzopyran-2-one (rxn41815)
prefusarin (open ring form) (cpd35883): formula C22H33NO4, charge 0, mass 375.507; SMILES C/C=C(C)\C=C(C)\C=C(C)\C=C\C=C(/C)C(=O)CC(=O)NC(CO)CCO; InChIKey BJAGVXYLVWYBQF-VOJFKGDTSA-N; MetaCyc CPD-18067